Pathway: AMP biosynthesis via salvage pathway
Organism: Coxiella burnetii (strain RSA 331 / Henzerling II)

Class: Purine metabolism

Sub-pathway: AMP from ADP
Step 1 of 1: Adenylate kinase, gene adk (COXBURSA331_A0563), UniProt A9NBU5, EC 2.7.4.3
  AMP + ATP = 2 ADP [RHEA:12973]
  Location: Cytoplasm
  Function: Catalyzes the reversible transfer of the terminal phosphate group between ATP and AMP. Plays an important role in cellular energy homeostasis and in adenine nucleotide metabolism.
  Evidence for the pathway: by sequence model
